# NADH(2-)
Type: small molecule
Organism: Homo sapiens
Identifier: CHEBI:57945

Targets:
NADH(2-) (small molecule) up-regulates the quantity of NAD(1-) (small molecule) as its precursor. PMID 12231006